UDP-N-acetyl-alpha-D-glucosamine biosynthesis in Klebsiella variicola (strain 342) (Klebsiella pneumoniae)

Class: Nucleotide-sugar biosynthesis

Sub-pathway: N-acetyl-alpha-D-glucosamine 1-phosphate from alpha-D-glucosamine 6-phosphate (route II)
Step 2 of 2: Bifunctional protein GlmU, gene glmU (KPK_5547), UniProt B5XZM7, EC 2.7.7.23, 2.3.1.157
  alpha-D-glucosamine 1-phosphate + acetyl-CoA = N-acetyl-alpha-D-glucosamine 1-phosphate + CoA + H(+) [RHEA:13725]
  N-acetyl-alpha-D-glucosamine 1-phosphate + UTP + H(+) = UDP-N-acetyl-alpha-D-glucosamine + diphosphate [RHEA:13509]
  Cofactors: Mg(2+)
  Location: Cytoplasm
  Evidence for the pathway: by sequence model

Sub-pathway: UDP-N-acetyl-alpha-D-glucosamine from N-acetyl-alpha-D-glucosamine 1-phosphate
Step 1 of 1: Bifunctional protein GlmU, gene glmU (KPK_5547), UniProt B5XZM7, EC 2.7.7.23, 2.3.1.157
  alpha-D-glucosamine 1-phosphate + acetyl-CoA = N-acetyl-alpha-D-glucosamine 1-phosphate + CoA + H(+) [RHEA:13725]
  N-acetyl-alpha-D-glucosamine 1-phosphate + UTP + H(+) = UDP-N-acetyl-alpha-D-glucosamine + diphosphate [RHEA:13509]
  Cofactors: Mg(2+)
  Location: Cytoplasm
  Evidence for the pathway: by sequence model
